Tryptophan metabolism in Escherichia coli O139:H28 str. E24377A
Subsystem of iEcE24377_1341, a genome-scale metabolic model of Escherichia coli O139:H28 str. E24377A. It holds 1 reaction and 1 gene.

1. Tryptophan transaminase (TRPTA), EC 2.6.1.27
   2-Oxoglutarate + L-Tryptophan <=> L-Glutamate + Indolepyruvate C11H8NO3  (cytosol)
   Genes: tyrB [EcE24377A_4606]
   Rhea 14095, 14094; KEGG R00684; MetaNetX MNXR104947